# MISCELLANEOUS_MEMBRANE_PROTEIN_FAMILIES_SENESCENCE-ASSOCIATED_PROTEIN_HOMOLOG_FAMILY

Organism: Arabidopsis thaliana
Source: PlantGSEA

Miscellaneous Membrane Protein Families ,Senescence-associated protein homolog family

Genes (11):
TET8, TET11, TET2, TET9, TET7, TRN2, TET12, TET5, TET4, TET6, TET13

Collection: other
